microRNA: hsa-miR-139-3p
Species: Homo sapiens
Database: miRTarBase
Content: experimentally tested microRNA to target interactions; genes are those of the organism named

Repressed targets with strong evidence (6):
- TRIP13 (thyroid hormone receptor interactor 13): Luciferase reporter assay, Western blotting, qRT-PCR (site GUUGCCCCACACAGCCGUCUCCC); PMID 38067275
- BCL6 (BCL6 transcription repressor): Luciferase reporter assay, qRT-PCR; PMID 32277518
- ELAVL1 (ELAV like RNA binding protein 1): Luciferase reporter assay; PMID 25778535
- MMP11 (matrix metallopeptidase 11): Luciferase reporter assay, Microarray, qRT-PCR, Western blot (site GCUCUGGAAGGCUUCCCCCGUCUCG); Immunohistochemistry (IHC), Luciferase reporter assay, qRT-PCR, Western blotting (site AAACCUGGCUGCCCUGUCUCCAU); PMID 27355528, 31595150
- NOB1 (NIN1 (RPN12) binding protein 1 homolog): Luciferase reporter assay, qRT-PCR, Western blot (site UUUCCCCAGCCGUGUCGUCUCCA); PMID 27505862
- ZFPM2-AS1 (ZFPM2 antisense RNA 1): Luciferase reporter assay, Western blotting, Immunoprecipitaion (IP), RNA-seq, qRT-PCR; PMID 32795316

Weak evidence from CLASH, PMID 23622248 (1):
MTDH

Weak evidence from HITS-CLIP, PMID 19536157 (3):
- PKIA (cAMP-dependent protein kinase inhibitor alpha)
- RBM8A (RNA binding motif protein 8A)
- TUBD1 (tubulin delta 1)

Weak evidence from HITS-CLIP, PMID 23313552 (12):
- ALG14 (ALG14 UDP-N-acetylglucosaminyltransferase subunit)
- BCAR1 (BCAR1 scaffold protein, Cas family member)
- EEIG2 (EEIG family member 2)
- IHO1 (interactor of HORMAD1 1)
- KRT80 (keratin 80)
- LRTOMT (leucine rich transmembrane and O-methyltransferase domain containing)
- MTHFD1 (methylenetetrahydrofolate dehydrogenase, cyclohydrolase and formyltetrahydrofolate synthetase 1)
- ORAI2 (ORAI calcium release-activated calcium modulator 2)
- PNPO (pyridoxamine 5'-phosphate oxidase)
- SINHCAF (SIN3-HDAC complex associated factor)
- WDR13 (WD repeat domain 13)
- ZSWIM7 (zinc finger SWIM-type containing 7)

Weak evidence from HITS-CLIP, PMID 23824327 (13):
AMDHD2 BMPR1A C14orf180 CHEK1 DDX19A H2AC12 H2BC15 NLGN4X PAX5 SORBS2 TMEM170A ZNF486 ZNF550

Weak evidence from HITS-CLIP, PMID 27418678 (7):
CNDP1, MYO10, PVR, RND2, TEX22, YAE1, YY1

Weak evidence from PAR-CLIP, PMID 20371350 (7):
FN3K, URGCP-MRPS24, MIEF1, SOX4, ATG2A, SUSD1, HNRNPC

Weak evidence from PAR-CLIP, PMID 21572407 (2):
CCDC71L, UBE2G1

Weak evidence from PAR-CLIP, PMID 22100165 (1):
- EHD3 (EH domain containing 3)

Weak evidence from PAR-CLIP, PMID 23446348 (1):
PDGFRA

Weak evidence from PAR-CLIP, PMID 23592263 (33):
ALOX15, ATP5F1A, B2M, BARHL1, CCDC117, DNAL1, EN1, FAM162A, FOXC1, GDF5-AS1, GFRA1, GZMM, HAND2, HLA-A, KLHL21, LIMD2, LRPPRC, LRRC45, MRPL9, RASD1, SACK1H, SLC38A4, SLC5A6, SMIM7, SNRNP27,
SSBP2, SYT7, TBX20, THY1, VWA1, ZBTB7A, ZNF585B, ZNF589

Weak evidence from PAR-CLIP, PMID 23708386 (1):
- UCP2 (uncoupling protein 2)

Weak evidence from PAR-CLIP, PMID 26701625 (17):
- USP22 (ubiquitin specific peptidase 22)
- TERF2 (telomeric repeat binding factor 2)
- E2F3 (E2F transcription factor 3)
- CDK16 (cyclin dependent kinase 16)
- ZNF570 (zinc finger protein 570)
- RAB11B (RAB11B, member RAS oncogene family)
- PXN (paxillin)
- SLC43A2 (solute carrier family 43 member 2)
- SETD5 (SET domain containing 5)
- MCU (mitochondrial calcium uniporter)
- ZMIZ2 (zinc finger MIZ-type containing 2)
- B4GALT5 (beta-1,4-galactosyltransferase 5)
- WDR45B (WD repeat domain 45B)
- AKT1S1 (AKT1 substrate 1)
- KANK2 (KN motif and ankyrin repeat domains 2)
- CDC37 (cell division cycle 37, HSP90 cochaperone)
- NFIX (nuclear factor I X)

Weak evidence from PAR-CLIP, PMID 27292025 (4):
COX8A FAM184B REEP3 RPA1
